MNXR103029: Phospholipase D (18:1(11Z)/18:1(9Z))

Reaction: 1-(11Z)-octadecenoyl,2-(9Z)-octadecenoyl-sn-glycerol 3-phosphate + ethanolamine = PE(18:1(11Z)/18:1(9Z)) + H2O
Not balanced or not checked.

The same reaction in each source database:
- BiGG PLPSD18111Z1819Z (Phospholipase D (18:1(11Z)/18:1(9Z))): Ethanolamine + H+ + 1-(11Z)-octadecenoyl,2-(9Z)-octadecenoyl-sn-glycerol 3-phosphate = H2O H2O + Phosphatidylethanolamine (18:1(11Z)/18:1(9Z))
- ModelSEED rxn35200 (phospholipase D (18:1(11Z)/18:1(9Z)); R_PLPSD18111Z1819Z): H2O + phosphatidylethanolamine (18:1(11Z)/18:1(9Z)) = H+ + Aminoethanol + 1-(11Z)-octadecenoyl,2-(9Z)-octadecenoyl-sn-glycerol 3-phosphate
